MNXR108477: nucleoside:purine(pyrimidine) D-ribosyltransferase

Reaction: nucleobase (MNXM65016) [side 1] + D-Ribosyl-base (MNXM730845) [side 1] = nucleobase (MNXM65016) [side 2] + D-Ribosyl-base (MNXM730845) [side 2]
Mass and charge balanced. Transport between compartments.
Compounds:
- nucleobase (MNXM65016; chebi:18282)
- D-Ribosyl-base (MNXM730845; keggC:C02142), C5H9O4*, charge 0, SMILES [*][C@@H]1O[C@H](CO)[C@@H](O)[C@H]1O
EC numbers: 2.4.2.5 (nucleoside ribosyltransferase)

The same reaction in each source database:
- KEGG R03852#1 (nucleoside:purine(pyrimidine) D-ribosyltransferase): D-Ribosyl-base [inside] + Base [inside] <=> D-Ribosyl-base [outside] + Base [outside]
